Relations of Homo sapiens KLHL17 in Comparative Toxicogenomics Database, through Pathway Commons
Pathway Commons computed the links between genes from records about chemicals. Many just mean that two genes share a chemical or a treatment in the cited papers.

KLHL17 has its expression controlled by NAT10 [PMID 35877022]; PPARA [PMID 19710929].
KLHL17 is affected by Arsenic [PMID 25304211]; CGP 52608 [PMID 28238834]; Resveratrol [PMID 23557933]; acrylamide [PMID 32763439]; aristolochic acid A [PMID 33212167]; dexamethasone [PMID 25047013]; methyl methanesulfonate [PMID 23649840, 26011545]; ozone [PMID 35430440]; pirinixic acid [PMID 19710929]; valproic acid [PMID 29154799].
KLHL17 is in a complex with RORA.